MNXR185345: sucrose transport

Reaction: sucrose (MNXM1104180) [side 1] + H(+) (MNXM1) [side 2] + N(pros)-phospho-L-histidine residue (MNXM726468) [side 2] = Protein-Histidines (MNXM680853) [side 2] + sucrose 6(G)-phosphate (MNXM725920) [side 2]
Mass and charge balanced. Transport between compartments.
Compounds:
- sucrose (MNXM1104180; chebi:17992), C12H22O11, charge 0, SMILES OC[C@H]1O[C@@](CO)(O[C@H]2O[C@H](CO)[C@@H](O)[C@H](O)[C@H]2O)[C@@H](O)[C@@H]1O
- H(+) (MNXM1; mnx:PROTON), H, charge 1, SMILES [H+]
- N(pros)-phospho-L-histidine residue (MNXM726468; chebi:64837), C6H6N3O4P*2, charge -2, SMILES [*]N[C@@H](CC1=CN=CN1P(=O)([O-])[O-])C([*])=O
- Protein-Histidines (MNXM680853; seedM:cpd27934), C6H8N3O*2, charge 1, SMILES [*][NH2+][C@@H](CC1=CNC=N1)C([*])=O
- sucrose 6(G)-phosphate (MNXM725920; chebi:91002), C12H21O14P, charge -2, SMILES O=P([O-])([O-])OC[C@H]1O[C@H](O[C@]2(CO)O[C@H](CO)[C@@H](O)[C@@H]2O)[C@H](O)[C@@H](O)[C@@H]1O
EC numbers: 2.7.1.211 (protein-N(pi)-phosphohistidine--sucrose phosphotransferase)

The same reaction in each source database:
- ModelSEED rxn43742 (sucrose transport): Sucrose [outside] + PTSH-PHOSPHORYLATED [inside] = Protein-Histidines [inside] + alpha-D-glucopyranosyl-(1&harr,2)-beta-D-fructofuranoside 6-phosphate [inside]
